EC 1.14.13.229: tert-butyl alcohol monooxygenase (BRENDA)
Reaction: tert-butyl alcohol + NADPH + H+ + O2 = 2-methylpropane-1,2-diol + NADP+ + H2O
Class: Oxidoreductases > Acting on paired donors, with incorporation or reduction of molecular oxygen > With NADH or NADPH as one donor, and incorporation of one atom of oxygen into the other donor
Synonyms: AlkB, MdpJ, mdpJK, tert-butanol monooxygenase
MetaCyc pathways: methyl tert-butyl ether degradation

Schaefer, F.; Muzica, L.; Schuster, J.; Treuter, N.; Rosell, M.; Harms, H.; Mueller, R.H.; Rohwerder, T. Formation of alkenes via degradation of tert-alkyl ethers and alcohols by Aquincola tertiaricarbonis L108 and Methylibium spp (2011), Appl. Environ. Microbiol., 77, 5981-5987.
Organisms: Aquincola tertiaricarbonis, Aquincola tertiaricarbonis L108, Methylibium petroleiphilum, Methylibium sp. R8
Protein: mdpJ (G8FRC5) [Aquincola tertiaricarbonis, Aquincola tertiaricarbonis L108]; mdpJ (G3KEB2) [Methylibium sp. R8]
Substrates and products: the enzyme also catalyses the reaction of EC 1.14.19.48, tert-amyl alcohol desaturase [Methylibium petroleiphilum, Aquincola tertiaricarbonis, Methylibium sp. R8, Aquincola tertiaricarbonis L108]; tert-butyl alcohol + NADPH + H+ + O2 -> 2-methylpropan-1,2-diol + NADP+ + 2 H2O [Aquincola tertiaricarbonis, Aquincola tertiaricarbonis L108]; tert-butyl alcohol + NADPH + H+ + O2 -> 2-methylpropane-1,2-diol + NADP+ + H2O [Methylibium petroleiphilum, Methylibium sp. R8]
Function: physiological function (degradation of tert-butyl alcohol leads to formation of isobutene. Both tert-alkyl alcohol degradation and alkene production are strictly oxygen dependent, the relative contribution of the dehydration reaction to total alcohol conversion increases with decreasing oxygen concentrations) [Methylibium petroleiphilum, Aquincola tertiaricarbonis, Methylibium sp. R8]
Names used: MdpJ [Methylibium petroleiphilum, Aquincola tertiaricarbonis, Methylibium sp. R8]

Lopes Ferreira, N.; Mathis, H.; Labbe, D.; Monot, F.; Greer, C.W.; Fayolle-Guichard, F. n-Alkane assimilation and tert-butyl alcohol (TBA) oxidation capacity in Mycobacterium austroafricanum strains (2007), Appl. Microbiol. Biotechnol., 75, 909-919.
Organisms: Mycolicibacterium austroafricanum, Mycolicibacterium austroafricanum IFP 2012
Protein: alkB (Q38IC3) [Mycolicibacterium austroafricanum, Mycolicibacterium austroafricanum IFP 2012]
Function: physiological function (Mycobacterium austroafricanum grows on methyl tert-butyl ether, on tert-butyl alcohol , and also grows on a broad range of n-alkanes (C2 to C16)) [Mycolicibacterium austroafricanum]
Expression: up-regulated (expression is induced after growth on n-propane, n-hexane, n-hexadecane and on tert-butyl alcohol) [Mycolicibacterium austroafricanum]
Names used: AlkB [Mycolicibacterium austroafricanum]

Schaefer, F.; Breuer, U.; Benndorf, D.; von Bergen, M.; Harms, H.; Mueller, R. Growth of Aquincola tertiaricarbonis L108 on tert-butyl alcohol leads to the induction of a phthalate dioxygenase-related protein and its associated oxidoreductase subunit (2007), Eng. Life Sci., 7, 512-519.
Organisms: Aquincola tertiaricarbonis, Aquincola tertiaricarbonis L108
Protein: mdpJ (G8FRC5) [Aquincola tertiaricarbonis, Aquincola tertiaricarbonis L108]
Cofactors: [2Fe-2S]-center (sequence contains conserved amino acid motif -R-x12-CxHRxxxLxxG-x8-CxYHR-x6-G- for the Rieske [2Fe-2S] binding domain) [Aquincola tertiaricarbonis]
Metals and ions: Iron (sequence contains conserved amino acid motif (-D/E)xxxDxxHxxxxH- for a mononuclear iron binding domain) [Aquincola tertiaricarbonis]
Subunits: x * 55000, SDS-PAGE [Aquincola tertiaricarbonis]
Molecular weight: 55000 Da (x * 55000, SDS-PAGE) [Aquincola tertiaricarbonis]
Names used: MdpJ [Aquincola tertiaricarbonis]

Schuster, J.; Schaefer, F.; Huebler, N.; Brandt, A.; Rosell, M.; Haertig, C.; Harms, H.; Mueller, R.H.; Rohwerder, T. Bacterial degradation of tert-amyl alcohol proceeds via hemiterpene 2-methyl-3-buten-2-ol by employing the tertiary alcohol desaturase function of the Rieske nonheme mononuclear iron oxygenase MdpJ (2012), J. Bacteriol., 194, 972-981.
Organisms: Aquincola tertiaricarbonis, Aquincola tertiaricarbonis L108
Protein: mdpJ (G8FRC5) [Aquincola tertiaricarbonis, Aquincola tertiaricarbonis L108]
Substrates and products: tert-butyl alcohol + NADPH + H+ + O2 -> 2-methylpropan-1,2-diol + NADP+ + 2 H2O (product: product is further metabolized to 2-hydroxyisobutanoate) [Aquincola tertiaricarbonis, Aquincola tertiaricarbonis L108]
Function: physiological function (MdpJ knockout mutants are not able to grow on the tertiary alcohols tert-butanol and tert-amyl alcohol, whereas 2-methylpropan-1,2-diol, the putative product of tert-butanol hydroxylation by MdpJ catalysis can still be used as the sole source of energy and carbon. The postulated 2-methylpropan-1,2-diol intermediate 2-hydroxyisobutanoate is metabolized by wild-type and mutant strains at the same rates) [Aquincola tertiaricarbonis]
Names used: MdpJ [Aquincola tertiaricarbonis]